C1b-C4a:*-*:C1z+O1a-C5a+O4a; C1z-C5a:O2x-*:C1b+C1y+O1a-C4a+C1c+O5a; O2x-O1a:C1z-*:C1x-C1b
KEGG reaction class RC02560 (atom-type changes at the reaction centre, the different atoms and the matched atoms)

Substrate-product pairs:
- L-Sorbose / L-Sorbosone

Reactions:
- L-Sorbose + Acceptor <=> L-Sorbosone + Reduced acceptor (R09551)
